Target: C11orf52
Organism: Homo sapiens
Identifier: Q96A22
Protein name: Uncharacterized protein C11orf52

Regulation collected from pathway and interaction resources:
- AR (Androgen receptor) regulates transcription of C11orf52 [HTRIdb; PMID 20610535]
- E2F4 (Transcription factor E2F4) regulates transcription of C11orf52 [HTRIdb; PMID 17531812]

Intercellular roles and location: intracellular